Glutathione biosynthesis in Vibrio parahaemolyticus serotype O3:K6 (strain RIMD 2210633)

Class: Sulfur metabolism

Sub-pathway: glutathione from L-cysteine and L-glutamate
Step 1 of 2: Glutamate--cysteine ligase, gene gshA (VP2539), UniProt Q87LS2, EC 6.3.2.2
  L-cysteine + L-glutamate + ATP = gamma-L-glutamyl-L-cysteine + ADP + phosphate + H(+) [RHEA:13285]
  Evidence for the pathway: by sequence model
Step 2 of 2: Glutathione synthetase, gene gshB (VP2611), UniProt Q87LK1, EC 6.3.2.3
  gamma-L-glutamyl-L-cysteine + glycine + ATP = glutathione + ADP + phosphate + H(+) [RHEA:13557]
  Cofactors: Mg(2+), Mn(2+)
  Evidence for the pathway: by sequence model
